# Hemoglobin
Type: complex
Organism: Homo sapiens
Identifier: SIGNOR-C209
Members: HBB, HBA1

Curated causal relations that act on it:
1. HBA1 (Hemoglobin subunit alpha) is a component of Hemoglobin (complex).
  Evidence (PMID 18179859; Homo sapiens): AHSP does not bind to β-hemoglobin (βHb) or the hemoglobin tetramer, instead, it specifically binds to free αHb, avoiding its precipitation and its pro-oxidant activity. In the presence of βHb, the αHb-AHSP complex is dismembered and βHb displaces AHSP to generate the quaternary structure of hemoglobin
2. HBB (Hemoglobin subunit beta) is a component of Hemoglobin (complex).
  Evidence (PMID 18179859; Homo sapiens): AHSP does not bind to β-hemoglobin (βHb) or the hemoglobin tetramer, instead, it specifically binds to free αHb, avoiding its precipitation and its pro-oxidant activity. In the presence of βHb, the αHb-AHSP complex is dismembered and βHb displaces AHSP to generate the quaternary structure of hemoglobin